Alkyl hydroperoxide reductase subunit C (ahpC, b0605, UniProt P0AE08); also called Alkyl hydroperoxide reductase protein C22, Peroxiredoxin, SCRP-23, Sulfate starvation-induced protein 8, SSI8, Thioredoxin peroxidase

Organism: Escherichia coli K-12 MG1655
EC: 1.11.1.26
General function: Involved in peroxiredoxin activity
Specific function: Directly reduces organic hydroperoxides in its reduced dithiol form

Reactions:
2 R'-SH + ROOH => R'-S-S-R' + Water + ROH (PMID 22102590)
2 Thiol-containing reductant + ROOH <=> Oxidized thiol-containing reductant + Water + ROH

Metabolites:
Water

Gene Ontology:
Function: antioxidant activity; catalytic activity; oxidoreductase activity; oxidoreductase activity, acting on paired donors, with incorporation or reduction of molecular oxygen; peroxiredoxin activity
Process: cell redox homeostasis; cellular homeostasis; cellular process; metabolic process; oxidation reduction

References:
PMID 9278503, PMID 7499381, PMID 16738553, PMID 9298646, PMID 8905232, PMID 8774726, PMID 1592833, PMID 1575737, PMID 9600841, PMID 18723842